EC 2.3.1.110: tyramine N-feruloyltransferase

Reaction catalysed:
- (E)-feruloyl-CoA + tyramine = N-[(E)-feruloyl]tyramine + CoA + H(+)
Comments:
- Cinnamoyl-CoA, 4-coumaroyl-CoA and sinapoyl-CoA can also act as donors.
- Some aromatic amines can act as acceptors.
Class: Transferases (EC 2.-.-.-) > Acyltransferases (EC 2.3.-.-) > Transferring groups other than amino-acyl groups (EC 2.3.1.-)
Rhea reactions: (E)-feruloyl-CoA + tyramine = N-[(E)-feruloyl]tyramine + CoA + H(+) (RHEA:19685); (E)-4-coumaroyl-CoA + tyramine = N-[(E)-4-coumaroyl]tyramine + CoA + H(+) (RHEA:86063); (E)-cinnamoyl-CoA + tyramine = N-[(E)-cinnamoyl]tyramine + CoA + H(+) (RHEA:86431); (E)-sinapoyl-CoA + tyramine = N-[(E)-sinapoyl]tyramine + CoA + H(+) (RHEA:86435)

Swiss-Prot proteins (2 in 1 organisms):
- Nicotiana tabacum (Common tobacco): THT10 (P80969), THT4 (Q9SMB8)
